Organism: Shewanella baltica (strain OS185)

Member: 3-ketoacyl-CoA thiolase, gene fadA (Shew185_0015), UniProt A6WH99, EC 2.3.1.16
  an acyl-CoA + acetyl-CoA = a 3-oxoacyl-CoA + CoA [RHEA:21564]
  Location: Cytoplasm
  Evidence for the pathway: by sequence model
Member: Fatty acid oxidation complex subunit alpha, gene fadB (Shew185_0016), UniProt A6WHA0, EC 4.2.1.17, 5.1.2.3, 5.3.3.8, 1.1.1.35
  a (3S)-3-hydroxyacyl-CoA + NAD(+) = a 3-oxoacyl-CoA + NADH + H(+) [RHEA:22432]
  a (3S)-3-hydroxyacyl-CoA = a (2E)-enoyl-CoA + H2O [RHEA:16105]
  a 4-saturated-(3S)-3-hydroxyacyl-CoA = a (3E)-enoyl-CoA + H2O [RHEA:20724]
  (3S)-3-hydroxybutanoyl-CoA = (3R)-3-hydroxybutanoyl-CoA [RHEA:21760]
  a (3Z)-enoyl-CoA = a 4-saturated (2E)-enoyl-CoA [RHEA:45900]
  a (3E)-enoyl-CoA = a 4-saturated (2E)-enoyl-CoA [RHEA:45228]
  Evidence for the pathway: by sequence model
Member: 3-ketoacyl-CoA thiolase, gene fadI (Shew185_2781), UniProt A6WQ26, EC 2.3.1.16
  an acyl-CoA + acetyl-CoA = a 3-oxoacyl-CoA + CoA [RHEA:21564]
  Location: Cytoplasm
  Evidence for the pathway: by sequence model
Member: Fatty acid oxidation complex subunit alpha, gene fadJ (Shew185_2780), UniProt A6WQ25, EC 4.2.1.17, 5.1.2.3, 1.1.1.35
  a (3S)-3-hydroxyacyl-CoA = a (2E)-enoyl-CoA + H2O [RHEA:16105]
  a 4-saturated-(3S)-3-hydroxyacyl-CoA = a (3E)-enoyl-CoA + H2O [RHEA:20724]
  a (3S)-3-hydroxyacyl-CoA + NAD(+) = a 3-oxoacyl-CoA + NADH + H(+) [RHEA:22432]
  (3S)-3-hydroxybutanoyl-CoA = (3R)-3-hydroxybutanoyl-CoA [RHEA:21760]
  Location: Cytoplasm
  Function: Catalyzes the formation of a hydroxyacyl-CoA by addition of water on enoyl-CoA. Also exhibits 3-hydroxyacyl-CoA epimerase and 3-hydroxyacyl-CoA dehydrogenase activities.
  Evidence for the pathway: by sequence model

Pathway: fatty acid beta-oxidation (lipid metabolism) in Shewanella baltica (strain OS185).
